Reaction: 1,2-Diacyl-sn-glycerol(14:0/20:5(5Z,8Z,11Z,14Z,17Z)) (MNXM1091508) + Phosphatidylcholine(16:1(9Z)/18:2(9Z,12Z)) (MNXM1093737) = 1-16:1(9Z)-2-lysophosphatidylcholine (MNXM1091650) + Triacylglycerol (14:0/20:5(5Z,8Z,11Z,14Z,17Z)/18:2(9Z,12Z)) (MNXM1094166)
Not balanced or not checked.
Compounds:
- 1,2-Diacyl-sn-glycerol(14:0/20:5(5Z,8Z,11Z,14Z,17Z)) (MNXM1091508; biggM:12dgr140205n3)
- Phosphatidylcholine(16:1(9Z)/18:2(9Z,12Z)) (MNXM1093737; biggM:pc1619Z182n6)
- 1-16:1(9Z)-2-lysophosphatidylcholine (MNXM1091650; biggM:1agpc161)
- Triacylglycerol (14:0/20:5(5Z,8Z,11Z,14Z,17Z)/18:2(9Z,12Z)) (MNXM1094166; biggM:tag140205n3182n6)

The same reaction in each source database:
- BiGG: 1-16:1(9Z)-2-lysophosphatidylcholine + Triacylglycerol (14:0/20:5(5Z,8Z,11Z,14Z,17Z)/18:2(9Z,12Z)) = 1,2-Diacyl-sn-glycerol(14:0/20:5(5Z,8Z,11Z,14Z,17Z)) + Phosphatidylcholine(16:1(9Z)/18:2(9Z,12Z))

Names: Phospholipid: diacylglycerol acyltransferase (14:0/20:5(5Z,8Z,11Z,14Z,17Z)/18:2(9Z,12Z))

Source identifiers: BiGG PLDAGAT_MYRS_EPA_LNA_PC_3_c
MetaNetX MNXR161678
